Pathway figure: Galactose utilization pathway in S
Paper: Improvement of Galactose Uptake in Saccharomyces cerevisiae through Overexpression of Phosphoglucomutase: Example of Transcript Analysis as a Tool in Inverse Metabolic Engineering. Christoffer Bro, et al. Appl Environ Microbiol. 2005 Nov;71(11):6465-6472. PMC1287681, F1
Possible Homo sapiens genes, matched automatically to the figure's text: LGALS1, CLC, LGALS7, LGALS7B, EIF3M, VCAN, ATP8A2, WDTC1

Caption: Galactose utilization pathway in S. cerevisiae. Extracellular galactose (Galext) is transported into the cell by galactose permease (Gal2) and then converted to glucose-6-phosphate (Glu-6P) by reactions catalyzed by galactokinase (Gal1), galactose-1-phosphate uridylyltransferase (Gal7), UDP-glucose 4-epimerase (Gal10), and phosphoglucomutase (Pgm) encoded by PGM1 and PGM2.
